MNXR182581: Quinoprotein glucose dehydrogenase

Reaction: ubiquinol-2 (MNXM13204) + D-glucono-1,5-lactone (MNXM1369177) = beta-D-glucose (MNXM1364060) + ubiquinone-6 (MNXM1371361)
Not balanced or not checked.
Compounds:
- ubiquinol-2 (MNXM13204; chebi:167578), C19H28O4, charge 0, SMILES COC1=C(O)C(C)=C(C/C=C(\C)CCC=C(C)C)C(O)=C1OC
- D-glucono-1,5-lactone (MNXM1369177; chebi:16217), C6H10O6, charge 0, SMILES O=C1O[C@H](CO)[C@@H](O)[C@H](O)[C@H]1O
- beta-D-glucose (MNXM1364060; chebi:15903), C6H12O6, charge 0, SMILES OC[C@H]1O[C@@H](O)[C@H](O)[C@@H](O)[C@@H]1O
- ubiquinone-6 (MNXM1371361; chebi:52971), C39H58O4, charge 0, SMILES COC1=C(OC)C(=O)C(C/C=C(\C)CC/C=C(\C)CC/C=C(\C)CC/C=C(\C)CC/C=C(\C)CCC=C(C)C)=C(C)C1=O
EC numbers: 1.1.5.2 (quinoprotein glucose dehydrogenase (PQQ, quinone))

The same reaction in each source database:
- ModelSEED rxn38877 (Quinoprotein glucose dehydrogenase; GLUCDEHYDROG-RXN.c.chlamyexp.UBIQUINOL-30_UBIQUINONE-6; Glucose dehydrogenase (pyrroloquinoline-quinone); glucose dehydrogenase): beta-D-Glucose + Ubiquinone-6 = Gluconolactone + QH2
